EC 1.3.3.11: pyrroloquinoline-quinone synthase

Reaction catalysed:
- 6-(2-amino-2-carboxyethyl)-7,8-dioxo-1,2,3,4,7,8-hexahydroquinoline-2,4-dicarboxylate + 3 O2 = pyrroloquinoline quinone + 2 H2O2 + 2 H2O + H(+)
Comments:
- So far only a single turnover of the enzyme has been observed, and the pyrroloquinoline quinone remains bound to it; it is not yet known what releases the product in the bacterium.
Class: Oxidoreductases (EC 1.-.-.-) > Acting on the CH-CH group of donors (EC 1.3.-.-) > With oxygen as acceptor (EC 1.3.3.-)
Rhea reactions: 6-(2-amino-2-carboxyethyl)-7,8-dioxo-1,2,3,4,7,8-hexahydroquinoline-2,4-dicarboxylate + 3 O2 = pyrroloquinoline quinone + 2 H2O2 + 2 H2O + H(+) (RHEA:10692)
Pathways recorded on its proteins:
- Cofactor biosynthesis; pyrroloquinoline quinone biosynthesis (50)

Swiss-Prot proteins (50 in 50 organisms):
- Acidiphilium cryptum (strain JF-5): pqqC (A5FUM6)
- Acinetobacter baumannii (strain AB0057): pqqC (B7I6M6)
- Acinetobacter baumannii (strain AB307-0294): pqqC (B7H2Y2)
- Acinetobacter baumannii (strain ACICU): pqqC (B2I0I3)
- Acinetobacter baumannii (strain AYE): pqqC (B0V496)
- Acinetobacter baumannii (strain SDF): pqqC (B0VQD5)
- Acinetobacter baylyi (strain ATCC 33305 / BD413 / ADP1): pqqC (Q6F9J1)
- Acinetobacter calcoaceticus: pqqC (P07780)
- Azotobacter vinelandii (strain DJ / ATCC BAA-1303): pqqC (C1DEW7)
- Bradyrhizobium diazoefficiens (strain JCM 10833 / BCRC 13528 / IAM 13628 / NBRC 14792 / USDA 110): pqqC (Q89FG3)
- Bradyrhizobium sp. (strain ORS 278): pqqC (A4YZY5)
- Cereibacter sphaeroides (strain ATCC 17023 / DSM 158 / JCM 6121 / CCUG 31486 / LMG 2827 / NBRC 12203 / NCIMB 8253 / ATH 2.4.1.) (Rhodobacter sphaeroides): pqqC (Q3IZR5)
- Cereibacter sphaeroides (strain ATCC 17025 / ATH 2.4.3) (Rhodobacter sphaeroides): pqqC (A4WPI0)
- Cereibacter sphaeroides (strain ATCC 17029 / ATH 2.4.9) (Rhodobacter sphaeroides): pqqC (A3PMI4)
- Cereibacter sphaeroides (strain KD131 / KCTC 12085) (Rhodobacter sphaeroides): pqqC (B9KMC3)
- Cronobacter sakazakii (strain ATCC BAA-894) (Enterobacter sakazakii): pqqC (A7MN58)
- Ectopseudomonas mendocina (strain ymp) (Pseudomonas mendocina): pqqC (A4XTR2)
- Erwinia tasmaniensis (strain DSM 17950 / CFBP 7177 / CIP 109463 / NCPPB 4357 / Et1/99): pqqC (B2VL12)
- Gluconobacter oxydans (strain 621H) (Gluconobacter suboxydans): pqqC (Q9L3B2)
- Granulibacter bethesdensis (strain ATCC BAA-1260 / CGDNIH1): pqqC (Q0BQS6)
- Klebsiella pneumoniae: pqqC (P27505)
- Klebsiella pneumoniae subsp. pneumoniae (strain ATCC 700721 / MGH 78578): pqqC (A6T9H1)
- Klebsiella variicola (strain 342) (Klebsiella pneumoniae): pqqC (B5XX60)
- Methylobacillus flagellatus: pqqC (Q50438)
- Methylorubrum extorquens (strain ATCC 14718 / DSM 1338 / JCM 2805 / NCIMB 9133 / AM1) (Methylobacterium extorquens): pqqCD (Q49150)
- Pseudomonas aeruginosa (strain ATCC 15692 / DSM 22644 / CIP 104116 / JCM 14847 / LMG 12228 / 1C / PRS 101 / PAO1): pqqC (Q9I2C2)
- Pseudomonas aeruginosa (strain LESB58): pqqC (B7VAB8)
- Pseudomonas aeruginosa (strain UCBPP-PA14): pqqC (Q02LD4)
- Pseudomonas entomophila (strain DSM 28517 / CCUG 61470 / CECT 7985 / L48): pqqC (Q1IG47)
- Pseudomonas protegens (strain DSM 19095 / LMG 27888 / CFBP 6595 / CHA0): pqqC (P55173)
- Pseudomonas putida (strain ATCC 47054 / DSM 6125 / CFBP 8728 / NCIMB 11950 / KT2440): pqqC (Q88QV6)
- Pseudomonas putida (strain ATCC 700007 / DSM 6899 / JCM 31910 / BCRC 17059 / LMG 24140 / F1): pqqC (A5VXG6)
- Pseudomonas putida (strain GB-1): pqqC (B0KJ68)
- Pseudomonas putida (strain W619): pqqC (B1JDZ8)
- Pseudomonas savastanoi pv. phaseolicola (strain 1448A / Race 6) (Pseudomonas syringae pv. phaseolicola (strain 1448A / Race 6)): pqqC (Q48CT5)
- Pseudomonas syringae pv. syringae (strain B728a): pqqC (Q4ZMC3)
- Pseudomonas syringae pv. tomato (strain ATCC BAA-871 / DC3000): pqqC (Q88A82)
- Rhizobium meliloti (strain 1021) (Ensifer meliloti) (Sinorhizobium meliloti): pqqC (Q9EXV0)
- Rhizobium rhizogenes (strain K84 / ATCC BAA-868) (Agrobacterium radiobacter): pqqC (B9JJ30)
- Rhodopseudomonas palustris (strain ATCC BAA-98 / CGA009): pqqC (Q6N8F5)
- Rhodopseudomonas palustris (strain TIE-1): pqqC (B3QBT0)
- Ruegeria pomeroyi (strain ATCC 700808 / DSM 15171 / DSS-3) (Silicibacter pomeroyi): pqqC (Q5LTB2)
- Xanthomonas campestris pv. campestris (strain 8004): pqqC (Q4UXI2)
- Xanthomonas campestris pv. campestris (strain ATCC 33913 / DSM 3586 / NCPPB 528 / LMG 568 / P 25): pqqC (Q8P6M9)
- Xanthomonas campestris pv. campestris (strain B100): pqqC (B0RQ27)
- Xanthomonas citri pv. citri (strain 306): pqqC (Q8PHY3)
- Xanthomonas euvesicatoria pv. vesicatoria (strain 85-10) (Xanthomonas campestris pv. vesicatoria): pqqC (Q3BQI6)
- Xanthomonas oryzae pv. oryzae (strain KACC10331 / KXO85): pqqC (Q5H233)
- Xanthomonas oryzae pv. oryzae (strain MAFF 311018): pqqC (Q2P4Y7)
- Xanthomonas oryzae pv. oryzae (strain PXO99A): pqqC (B2SSW1)
